selina-4(15),7(11)-diene synthase
Rhea reaction RHEA:54112

Enzyme classification: EC 4.2.3.181, selina-4(15),7(11)-diene synthase
Equation: (2E,6E)-farnesyl diphosphate = selina-4(15),7(11)-diene + diphosphate
Left side:
- (2E,6E)-farnesyl diphosphate [2-trans,6-trans-farnesyl diphosphate(3−)]: CHEBI:175763; formula C15H25O7P2, charge -3; SMILES CC(C)=CCC/C(C)=C/CC/C(C)=C/COP(=O)([O-])OP(=O)([O-])[O-]
Right side:
- selina-4(15),7(11)-diene: CHEBI:138051; formula C15H24, charge 0; SMILES C=C1CCC[C@]2(C)CCC(=C(C)C)C[C@@H]12
- diphosphate [diphosphate(3−)]: CHEBI:33019; formula HO7P2, charge -3; SMILES O=P([O-])([O-])OP(=O)([O-])O
Reaction SMILES (left to right): CC(C)=CCC/C(C)=C/CC/C(C)=C/COP(=O)([O-])OP(=O)([O-])[O-]>>[H][C@@]12CC(=C(C)C)CC[C@@]1(C)CCCC2=C.O=P([O-])([O-])OP(=O)([O-])O
Status: approved, chemically balanced.
Cross-references: MetaCyc RXN-18886; KEGG R11846

Enzymes curated in Swiss-Prot (1 proteins, 1 organisms):
- Streptomyces pristinaespiralis (strain ATCC 25486 / DSM 40338 / CBS 914.69 / JCM 4507 / KCC S-0507 / NBRC 13074 / NRRL 2958 / 5647): SSDG_02809, Selina-4(15),7(11)-diene synthase ((2E,6E)-farnesyl diphosphate cyclizing) (B5HDJ6; experimental; PMID:23307484, PMID:24890698)

Literature: PMID:24890698, PMID:23307484
